Organism: Homo sapiens

Ligands in cell-cell communication lists:
- Arachidonic acid: listed by MEBOCOST, MetaLinksDB; metabolite channel; metabolite inhibition; metabolite activation

Receptor: KCNK18
Protein name: Potassium channel subfamily K member 18